Text mining of the figure suggests these Homo sapiens genes: MVK, KLHL27, CYP46A1, CYP27A1, CYP3A4, CH25H, CYP39A1, CYP7B1

Caption: The synthesis and metabolism of cholesterol. A: Cholesterol synthesis. Fatty acid metabolites coenzyme A synthesizes isopentenyl pyrophosphate (IPP) and dimethylallyl pyrophosphate (DMAPP) in the mevalonate pathway. Geranyl pyrophosphate (GPP), synthesized by the condensation of IPP and DMAPP, combines with IPP to synthesize farnesyl pyrophosphate (FPP) further. Bimolecular FPP is condensed into squalene to synthesize more cholesterol and is also converted to geranylgeranyl pyrophosphate (GGPP) in the presence of a relevant enzyme. B: Cholesterol metabolism. There are four primary enzymes involved in the generation of 25-hydroxycholesterol (25HC), including CYP46A1, cholesterol-25-hydroxylase (CH25H), CYP3A4, and CTP27A1. 25HC is produced mainly by CH25H and CYP3A4. In addition to producing some 25HC, CYP46A1 and CYP27A1 primarily generate 24HC and 27HC, respectively. 25HC, 24HC, 27HC, and 24(S), 25-epoxycholesterol (24,25-EC) are all liver X receptor (LXR) agonists, while 25HC3S converted from 25HC inhibits the expression of LXR.
Paper: Studies in the antiviral molecular mechanisms of 25-hydroxycholesterol: Disturbing cholesterol homeostasis and post-translational modification of proteins. Shijie Mao, et al. Eur J Pharmacol. 2022 Jul 5;926:175033-175033. PMC9119167, F2
Pathway figure: Studies in the antiviral molecular mechanisms of 25-hydroxycholesterol: Disturbing cholesterol homeostasis and post-translational modification of proteins
